adenosine nucleotides degradation II

Organism: Homo sapiens
Source: HumanCyc 17.1

Identifier: SALVADEHYPOX-PWY
Synonyms: purine ribonucleotide/ribonucleoside metabolism
Pathway class: Adenosine Nucleotide Degradation
Evidence: computational, experimental
References: PMID 7551735

Summary:
General Background The distinction between nucleoside degradation and salvage is not always straightforward. A general rule is that degradation pathways start with the nucleotide forms and convert them to simpler forms, eventually leading to complete mineralization, while salvage pathways start with either the nucleoside or the free base form, and convert those to the nucleotide forms. Nucleotide recycling is achieved by a combination of both types - a nucleotide is partially degraded via a degradation pathway, but the products are shuttled into a salvage pathway rather then towards complete mineralization. About This Pathway This pathway shares several steps with the pathway adenine and adenosine salvage III. However, the salvage pathway starts with the free base adenine (which is often transported into the organism) and ends with the nucleotide IMP, leading to biosynthesis of nucleotides, while this degradation pathway starts with the nucleotide form (AMP) and ends with urate. A key enzyme in this pathway is adenosine deaminase, which converts adenosine to inosine.

Steps:
1. H2O + AMP => adenosine + phosphate (EC 3.1.3.5; AMP-DEPHOSPHORYLATION-RXN)
   enzyme: Pan2 protein, gene not recorded
   enzyme: 5'-nucleotidase, encoded by NT5E. Note: 5‘-Nucleotidase is a homodimeric glycoprotein located primarily in the plasma membrane as an ectoenzyme. The enzyme hydrolyzes extracellular nucleotides into nucleosides, which are membrane permable and can be transported into the cell and recycled [PMID 6304066]. It is a key enzyme in the formation from extracellular nucleotides of adenosine, which acts as an anti-inflammatory and immunosuppressive agent. The enzyme is regulated by tumour necrosis factor-alpha (TNF-alpha) [PMID 12030367]. The enzyme is released from the membrane by treatment with phosphatidylinositol-specific phospholipase C, and thus phosphatidylinositol was assumed to be involved in its attachment to the membrane [PMID 205248]. The HS05981 gene that encodes the enzyme has been assigned to human chromosome 6 [PMID 2848759]. A cDNA was cloned from a human placenta library [PMID 2129526]. Sequence analysis showed that the protein includes four potential N-linked glycosylation sites, which may explain the larger mass of the mature form (71 Da vs. the predicted 63 kDa), and a carboxy-terminal hydrophobic domain, which is cleaved in the mature protein and replaced by a glycolipid anchor [PMID 2298743]. The enzyme has been purified from placenta as a membrane form [PMID 2298743]. Analysis of the purified membrane anchor segment identified characteristic components of glycosyl-PtdIns such as ethanolamine, mannose, glucosamine, inositol, palmitic acid and stearic acid [PMID 2298743].
   enzyme: Cytosolic purine 5'-nucleotidase, encoded by NT5C2; located in cytosol. Note: The subunit apparent molecular mass was determined by SDS-PAGE [PMID 2848805].
   enzyme: Cytosolic 5'-nucleotidase 1A, encoded by NT5C1A; located in cytosol
   enzyme: Cytosolic 5'-nucleotidase 3, encoded by NT5C3A
   enzyme: AMP 5'-nucleotidase, encoded by NT5C1A; cofactors: Mg2+; activated by ADP (allosteric), GTP (allosteric); evidence: experimental, PMID 8967393, 11133996. Note: This enzyme can use a variety of nucleotides and deoxynucleotides as substrate, although it prefers AMP and pyrimidine deoxyribonucleotides ([PMID 11133996] and reviewed in [PMID 15963349]). The Km for AMP shown here is for the purified, recombinant enzyme from human heart [PMID 11133996]. The 5'-nucleotidases are a family of enzymes from both prokaryotic and eukaryotic sources. They catalyze dephsophorylation of nucleoside monophosphates and have a role in the regulation of nucleotide and nucleoside levels. They are also of clinical interest due to their ability to inhibit the activation of nucleoside analog drugs that are used in anticancer and antiviral drug therapy. These analogs are activated by kinase-catalyzed phosphorylation. Reviewed in [PMID 15963349]. Human 5'-nucleotidases identified to date include ecto-5'-nucleotidase; cytosolic 5'-nucleotidases 1A, 1B, II, and III; cytosolic 5'(3')-deoxyribonucleotidase; and mitochondrial 5'(3')-deoxyribonucleotidase. The ecto-5'-nucleotidase is attached to the outer plasma membrane. The human 5'-nucleotidases also vary in substrate specificity and tissue expression. ecto-5'-nucleotidase, cytosolic 5'-nucleotidase II, cytosolic 5'(3')-deoxyribonucleotidase and mitochondrial 5'(3')-deoxyribonucleotidase are expressed in many tissues, whereas cytosolic 5'-nucleotidases 1A, 1B and III are more tissue-specific in their expression. Evidence suggests that human cytosolic 5'-nucleotidase 1A functions in AMP catabolism, while cytosolic 5'-nucleotidase II functions in IMP and GMP catabolism due to its preference for the 6-hydroxypurine nucleoside monophosphate substrates IMP, dIMP, GMP, dGMP and XMP. Reviewed in [PMID 15963349, 16770441, 12947102]. Human cytosolic 5'-nucleotidase 1A mRNA is highly expressed in skeletal muscle. It is also present in heart, brain and pancreas. Lower levels were found in kidney, testis and uterus [PMID 11133996]. It has a homolog designated 1B which is highly expressed in testis. Recombiant enzyme has been expressed in Sf9 insect cells, purified and characterized [PMID 11133996]. The enzyme is reported to be a homotetramer. Reviewed in [PMID 15963349, 12947102].
2. adenosine + H2O => ammonia + inosine (EC 3.5.4.4; ADENODEAMIN-RXN)
   enzyme: adenosine deaminase, encoded by ADA; inhibited by 2'-deoxycoformycin, EHNA; evidence: experimental, PMID 12381379, 6947796. Note: The reaction catalyzed by the human enzyme is considered to be physiologically irreversible in the left to right direction (in [PMID 12381379] and in [PMID 6947796]). This has also been stated for the purified bovine [PMID 10704207] and recombinant murine [PMID 9622483] enzymes. This enzyme activity is composed of two isozymes ADA1 and ADA2. The physiological role of ADA2 is unknown, although it is secreted by stimulated monocytes and has been identified as a member of a new class of ADA-related growth factors [PMID 16542154, 15926889]. ADA1 has been purified from human liver and characterized. It was found to bind to and co-purify with dipeptidyl peptidase IV (ADA-binding protein, EC 3.4.14.5) [PMID 12381379]. Dipeptidyl peptidase IV is an integral type II membrane glycoprotein that is located on some cell surfaces and is also found in soluble form in serum. It acts as a receptor for adenosine deaminase and can mediate signaling and proliferation of T-lymphocytes (in [PMID 15213224]). Adenosine deaminase has also been purified from human leukemic granulocytes and characterized [PMID 6947796]. The human liver enzyme was determined to be monomeric by gel filtration chromatography and SDS-PAGE [PMID 12381379]. An inherited deficiency of this enzyme is the major metabolic cause of severe combined immunodeficiency disease (reviewed in [PMID 16176880]). The crystal structure of the bovine enzyme has been determined [PMID 12554940]. Specific inhibitors of malarial parasite adenosine deaminase that do not inhibit human deaminase have been developed and are of interest in antimalarial drug development [PMID 17488013].
   enzyme: tRNA-specific adenosine deaminase-like protein 3, encoded by ADAT3
3. phosphate + inosine <=> α-D-ribose-1-phosphate + hypoxanthine (EC 2.4.2.1; INOPHOSPHOR-RXN)
   enzyme: inosine phosphorylase, encoded by PNP; evidence: experimental, PMID 114517. Note: This enzyme catalyzes cleavage of the glycosidic bond of purine ribonucleosides (and also of purine deoxyribonucleosides) in the presence of phosphate which acts as a second substrate, producing the purine base and α-D-ribose-1-phosphate. This phosphorolysis is reversible with the natural substrates of the enzyme (reviewed in [PMID 11337031]). Unlike the prokaryotic enzyme, adenosine is not a natural substrate for mammalian purine nucleoside phosphorylase (in [PMID 12180982]). xanthosine has been shown to be a substrate for phosphorolysis by mammalian purine nucleoside phosphorylase, but it had a higher Km than guanosine at the pHs tested [PMID 12180982] and reviewed in [PMID 15218545]. The human purine nucleoside phosphorylase (PNP) protein catalyzes the reversible phosphorolysis of the purine nucleosides and deoxynucleosides inosine, guanosine, deoxyinosine and deoxyguanosine [PMID 412851, 6087295]. In addition, since arsenate is chemically similar to phosphate, it can substitute for phosphate, resulting in the formation of ribose-1-arsenate [PMID 12018991]. On the basis of structural studies, two families of purine nucleoside phosphorylases have been proposed. Nucleoside phosphorylase-1 enzymes are trimeric or tetrameric with a single domain subunit. Nucleoside phosphorylase-2 enzymes are dimeric and have a two-domain subunit [PMID 11743878]. The human enzyme has been cloned from a liver cDNA library, overexpressed in Escherichia coli and purified [PMID 12509998]. In another report, structure-function relationships of the purified, recombinant enzyme expressed in Escherichia coli were investigated using site-directed mutagenesis, molecular modeling, molecular dynamics simulation and stopped-flow fluoresence techniques [PMID 18234834]. The enzyme functions in the direction of phosphorolysis in mammalian purine degradation via coupling with EC 3.5.4.3 and EC 1.17.1.4 (see pathway guanosine nucleotides degradation III). It also produces purine substrates used by EC 2.4.2.8 in purine salvage (see guanine and guanosine salvage I and guanine and guanosine salvage II). High purine nucleoside phosphorylase activity is found in human erythrocytes, peripheral lymphocytes, granulocytes and in the kidney. A deficiency of the enzyme in humans is associated with immunodeficiency due to impairment of T-cell function. In addition, the human enzyme is a target for drug development to treat conditions of inappropriate T-cell activation. In [PMID 12509998] and reviewed in [PMID 11337031]. The native human erythrocyte enzyme is a homotrimer [PMID 413564, 6771283], although one report suggested a dimer [PMID 114517]. A later crystal structure confirmed a homotrimer [PMID 2104852]. The subunits of the native enzyme showed isoelectric heterogeneity [PMID 412851, 114517].
4. H2O + NAD+ + hypoxanthine => H+ + xanthine + NADH (EC 1.17.1.4; RXN-7682)
   enzyme: hypoxanthine dehydrogenase, encoded by XDH; evidence: experimental, PMID 2610112. Note: Xanthine dehydrogenase is a molybdenum iron-sulfur flavin hydroxylase which oxidizes a variety of purines, pterins and other heterogenic nitrogen compounds, serving as a rate-limiting enzyme in nucleic acid degradation. Most importantly, it catalyzes the last two steps of purine degradation, i.e., oxidation of hypoxanthine to xanthine and xanthine to urate. The enzyme is a dimer of identical subunits with a molecular weight of about 150 kDa, containing four oxidation-reduction cofactors per subunit: one FAD, two iron-sulfur centers, and one molybdopterin [PMID 3839506]. The mammallian enzyme predominantly exists as the NAD-dependent xanthine dehydrogenase (type D) (EC 1.17.1.4). During purification the enzyme is largely converted to the O2-dependent oxidase type (type O) (EC 1.17.3.2, xanthine oxidase). The basis of this conversion is the oxidation of cysteine thiols to form disulfide bonds, associated with conformational change at the flavin-binding site, the loss of NAD+ binding affinity, and alterations in redox and kinetic properties [PMID 3459393, 2610112]. cDNAs encoding the gene was isolated from human liver and sequenced [PMID 8224915, 8135849]. The gene is widely expressed in human tissues [PMID 8135849]. The HS08270 gene has been assined to human chromosome 2p22 [PMID 7829092, 7956358, 7956361], and have been cloned and characterized [PMID 8661045]. The gene was expressed in COS-1 cells and significant XDH/XO enzyme activity (277 +/- 54 pmol/min per mg of protein) was measured in lysates of the transfected cells [PMID 8670112]. Defects in xanthine dehydrogenase cause xanthinuria, may contribute to adult respiratory stress syndrome, and may potentiate influenza infection through an oxygen metabolite-dependent mechanism [PMID 9153281, 10844591, 11379872, 14551354].
5. H2O + xanthine + NAD+ <=> H+ + urate + NADH (EC 1.17.1.4; RXN0-901)
   enzyme: xanthine dehydrogenase, encoded by XDH; evidence: experimental, PMID 6094556. Note: Xanthine dehydrogenase is a molybdenum iron-sulfur flavin hydroxylase which oxidizes a variety of purines, pterins and other heterogenic nitrogen compounds, serving as a rate-limiting enzyme in nucleic acid degradation. Most importantly, it catalyzes the last two steps of purine degradation, i.e., oxidation of hypoxanthine to xanthine and xanthine to urate. The enzyme is a dimer of identical subunits with a molecular weight of about 150 kDa, containing four oxidation-reduction cofactors per subunit: one FAD, two iron-sulfur centers, and one molybdopterin [PMID 3839506]. The mammallian enzyme predominantly exists as the NAD-dependent xanthine dehydrogenase (type D) (EC 1.17.1.4). During purification the enzyme is largely converted to the O2-dependent oxidase type (type O) (EC 1.17.3.2, xanthine oxidase). The basis of this conversion is the oxidation of cysteine thiols to form disulfide bonds, associated with conformational change at the flavin-binding site, the loss of NAD+ binding affinity, and alterations in redox and kinetic properties [PMID 3459393, 2610112]. cDNAs encoding the gene was isolated from human liver and sequenced [PMID 8224915, 8135849]. The gene is widely expressed in human tissues [PMID 8135849]. The HS08270 gene has been assined to human chromosome 2p22 [PMID 7829092, 7956358, 7956361], and have been cloned and characterized [PMID 8661045]. The gene was expressed in COS-1 cells and significant XDH/XO enzyme activity (277 +/- 54 pmol/min per mg of protein) was measured in lysates of the transfected cells [PMID 8670112]. Defects in xanthine dehydrogenase cause xanthinuria, may contribute to adult respiratory stress syndrome, and may potentiate influenza infection through an oxygen metabolite-dependent mechanism [PMID 9153281, 10844591, 11379872, 14551354].

Genes (13): NT5E, NT5C2, NT5C1A, NT5C3A, ADA, ADAT3, PNP, XDH, ADA2, ADAD1, ADAD2, LACC1, NT5C1B
